Quantitative Lipid Metabolomic Changes in Alcoholic Micropigs with Fatty Liver Disease
Quantitative Lipid Metabolomic Changes in Alcoholic Micropigs with Fatty Liver Disease. Angela M. Zivkovic, et al. Alcohol Clin Exp Res. ;33(4):751-758. PMC3939313, F1

Shown are key pathways involved in lipid import (e.g. de novo lipogenesis) and lipid export (e.g. phosphatidylcholine (PC) synthesis pathways: cytidine 5′-diphospho (CDP)-choline pathway, and phosphatidylethanolamine-N-methyltransferase (PEMT) pathway). De novo lipogenesis induction includes the induction of stearoyl-CoA desaturase (SCD), the enzyme that desaturates 16:0 and 18:0 at the Δ9 position in the acyl chain to produce 16:1n7 and 18:1n9 respectively. 16:1n7 and 18:1n9, in turn, are incorporated into cholesterol esters (CE), triacylglycerols (TG), and phospholipids. The PEMT pathway involves the sequential methylation of phosphatidylethanolamine (PE) to phosphatidylmonomethylethanolamine (PMME), phosphatidyldimethylethanolamine (PDME), and finally to PC by S-adenosyl methionine (SAM) which is converted to S-adenosylhomocysteine (SAH) in the process. The CDP-choline pathway involves the conversion of diacylglycerol (DG) to PC by incorporation of CDP-choline, which is converted to cytidine 5′-monophospho (CMP)-choline in the process. The fatty acids 18:0, 20:4n6, 20:5n3, and 22:6n3 are preferentially incorporated into PC synthesized via the PEMT pathway, and a relative increase in these fatty acids indicates a relative increase in flux through the PEMT pathway. The fatty acids 16:0, 18:2n6, and 18:1n9 are preferentially incorporated into PC synthesized via the CDP-choline pathway, and a relative increase in these fatty acids indicates a relative increase in flux through the CDP-choline pathway.

Candidate Homo sapiens genes, from OCR of the figure and alias matching: PEMT, PC, TG, SCD
